Organism: Streptococcus pneumoniae (strain 70585)

Sub-pathway: D-glyceraldehyde 3-phosphate and glycerone phosphate from D-glucose
Step 3 of 4: ATP-dependent 6-phosphofructokinase, gene pfkA (SP70585_0935), UniProt C1C6M8, EC 2.7.1.11
  beta-D-fructose 6-phosphate + ATP = beta-D-fructose 1,6-bisphosphate + ADP + H(+) [RHEA:16109]
  Cofactors: Mg(2+)
  Regulation: Allosterically activated by ADP and other diphosphonucleosides, and allosterically inhibited by phosphoenolpyruvate.
  Location: Cytoplasm
  Function: Catalyzes the phosphorylation of D-fructose 6-phosphate to fructose 1,6-bisphosphate by ATP, the first committing step of glycolysis.
  Evidence for the pathway: by sequence model

Sub-pathway: pyruvate from D-glyceraldehyde 3-phosphate
Step 2 of 5: Phosphoglycerate kinase, gene pgk (SP70585_0559), UniProt C1C5M3, EC 2.7.2.3
  (2R)-3-phosphoglycerate + ATP = (2R)-3-phospho-glyceroyl phosphate + ADP [RHEA:14801]
  Location: Cytoplasm
  Evidence for the pathway: by sequence model
Step 3 of 5: 2,3-bisphosphoglycerate-dependent phosphoglycerate mutase, gene gpmA (SP70585_1696), UniProt C1C8P5, EC 5.4.2.11
  (2R)-2-phosphoglycerate = (2R)-3-phosphoglycerate [RHEA:15901]
  Evidence for the pathway: by sequence model
Step 4 of 5: Enolase, gene eno (SP70585_1199), UniProt C1C7C0, EC 4.2.1.11
  (2R)-2-phosphoglycerate = phosphoenolpyruvate + H2O [RHEA:10164]
  Cofactors: Mg(2+)
  Location: Cytoplasm. Secreted. Cell surface
  Function: Catalyzes the reversible conversion of 2-phosphoglycerate (2-PG) into phosphoenolpyruvate (PEP). It is essential for the degradation of carbohydrates via glycolysis.
  Evidence for the pathway: by sequence model

Pathway: glycolysis (carbohydrate degradation) in Streptococcus pneumoniae (strain 70585).
